2-oxo-3-(5-oxofuran-2-ylidene)propanoate (cpd24308) in ModelSEED biochemistry

formula C7H3O5, charge -1, mass 168.0; SMILES O=C1C=C/C(=C/C(=O)C(=O)[O-])O1; InChIKey DDHFXYAKWRQJJH-ARJAWSKDSA-M

Synonyms: (3Z)-2-oxo-3-(5-oxofuran-2(5H)-ylidene)propanoate; 2-oxo-3-(5-oxofuran-2-ylidene)propanoate(1-)

KEGG C20366; MetaCyc CPD-14343; ChEBI 65081

Formed in:
- O2 + 5-Nitrosalicylate => Nitrite + 2-oxo-3-(5-oxofuran-2-ylidene)propanoate (rxn23627, EC 1.13.11.-, 1.13.11.64)
- H+ + 4-Nitro-6-oxohepta-2,4-dienedioate <=> Nitrite + 2-oxo-3-(5-oxofuran-2-ylidene)propanoate (rxn40011)
- H+ + 4-nitro-6-oxohepta-2,4-dienedioate <=> Nitrite + 2-oxo-3-(5-oxofuran-2-ylidene)propanoate (rxn45721)
Consumed in:
- H2O + 2-oxo-3-(5-oxofuran-2-ylidene)propanoate <=> H+ + Maleylpyruvate (rxn23628, EC 3.1.1.-, 3.1.1.91)